MNXR149423: reaction in the MetaNetX namespace

Reaction: GDP (MNXM1103285) + globo H (MNXM13344) = a globoside GalGb4Cer (d18:1(4E)) (MNXM1104504) + GDP-beta-L-fucose (MNXM1364176)
Not balanced or not checked.
EC numbers: 2.4.1

The same reaction in each source database:
- MetaCyc RXN-18300: GDP-beta-L-fucose + SSEA-3 => globo H + GDP + H+
- ModelSEED rxn41864: GDP-beta-L-fucose + SSEA3 = GDP + Globo-H
